Organism: Bos taurus
Type: enzyme
General function: Signal transduction mechanisms
Specific function: Regulatory subunit of the cAMP-dependent protein kinases involved in cAMP signaling in cells. Type II regulatory chains mediate membrane association by binding to anchoring proteins, including the MAP2 kinase (By similarity).

Associated metabolites
Cyclic AMP

Pathways
Activation of cAMP-dependent protein kinase, PKA (SMP0108201)

Protein: cAMP-dependent protein kinase type II-alpha regulatory subunit (gene PRKAR2A, UniProt P00515, BMDBP00807)